# acyl homoserine lactone synthase
KEGG ortholog K22968
Symbol: sinI, avsI
EC: 2.3.1.184

[Reactions catalysed]
- Acyl-[acyl-carrier protein] + S-Adenosyl-L-methionine <=> Acyl-carrier protein + 5'-Methylthioadenosine + N-Acyl-L-homoserine lactone (R08940)

[Pathways]
- Cysteine and methionine metabolism (map00270)
- Metabolic pathways (map01100)
- Quorum sensing (map02024)

[Functional classification]
- Enzymes > 2. Transferases > 2.3  Acyltransferases > 2.3.1  Transferring groups other than aminoacyl groups > 2.3.1.184  acyl-homoserine-lactone synthase

[Cross-references]
- COG: COG3916
- GO: 0061579

[References]
- Marketon MM et al. Characterization of the Sinorhizobium meliloti sinR/sinI locus and the production of novel N-acyl homoserine lactones. J Bacteriol 184:5686-95 (2002) doi:10.1128/JB.184.20.5686-5695.2002
